MNXR170157: reaction in the MetaNetX namespace

Reaction: a cytidine in tRNA + acetyl-CoA + ATP + H2O = an N(4)-acetylcytidine in tRNA + ADP + CoA + phosphate
Not balanced or not checked.

The same reaction in each source database:
- Rhea 53876: a cytidine in tRNA + acetyl-CoA + ATP + H2O = an N(4)-acetylcytidine in tRNA + ADP + phosphate + CoA + H(+)
